# Importin subunit beta-1 (gene KPNB1, UniProt Q14974, HMDBP08462, locus 17q21.32); also called Importin-90, Karyopherin subunit beta-1, Nuclear factor p97, PTAC97, Pore targeting complex 97 kDa subunit

Organism: Homo sapiens
Location: Cytoplasm; Nucleus envelope
General function: Involved in binding
Specific function: Functions in nuclear protein import, either in association with an adapter protein, like an importin-alpha subunit, which binds to nuclear localization signals (NLS) in cargo substrates, or by acting as autonomous nuclear transport receptor. Acting autonomously, serves itself as NLS receptor. Docking of the importin/substrate complex to the nuclear pore complex (NPC) is mediated by KPNB1 through binding to nucleoporin FxFG repeats and the complex is subsequently translocated through the pore by an energy requiring, Ran-dependent mechanism. At the nucleoplasmic side of the NPC, Ran binds to importin-beta and the three components separate and importin-alpha and -beta are re- exported from the nucleus to the cytoplasm where GTP hydrolysis releases Ran from importin. The directionality of nuclear import is thought to be conferred by an asymmetric distribution of the GTP- and GDP-bound forms of Ran between the cytoplasm and nucleus. Mediates autonomously the nuclear import of ribosomal proteins RPL23A, RPS7 and RPL5. Binds to a beta-like import receptor binding (BIB) domain of RPL23A. In association with IPO7 mediates the nuclear import of H1 histone. In vitro, mediates nuclear import of H2A, H2B, H3 and H4 histones. In case of HIV-1 infection, binds and mediates the nuclear import of HIV-1 Rev. Imports PRKCI into the nucleus
Domains: Arm (PF00514), HEAT (PF02985), IBN_N (PF03810)

## Associated metabolites
Guanosine triphosphate

## Gene Ontology
Function: binding; transporter activity; substrate-specific transporter activity; protein transporter activity
Process: establishment of localization; transport; protein transport; intracellular protein transport

## References
PMID 15489334, PMID 19608861, PMID 18669648, PMID 18691976, PMID 15297880, PMID 19413330, PMID 17370265, PMID 11891849, PMID 8692944, PMID 10209022, PMID 12504010, PMID 8617227, PMID 7615630, PMID 7627554, PMID 9405152, PMID 9670026, PMID 9687515, PMID 10228156, PMID 9891055, PMID 9891056, PMID 12095920, PMID 12764225, PMID 16171404, PMID 15629770, PMID 16704975, PMID 10367892, PMID 10929717